ModelSEED model template for fungi. Each reaction is followed by the functional roles that bring it into a model.

H2O + Phosphoenolpyruvate + D-Arabinose5-phosphate => Phosphate + 3-Deoxy-D-manno-octulosonate8-phosphate (rxn02331; conditional)
  requires: 2-Keto-3-deoxy-D-manno-octulosonate-8-phosphate synthase (EC 2.5.1.55)
H2O + 3-Deoxy-D-manno-octulosonate8-phosphate => Phosphate + KDO (rxn02404; conditional)
  requires: 3-deoxy-D-manno-octulosonate 8-phosphate phosphatase (EC 3.1.3.45)
CTP + KDO => PPi + CMP-KDO (rxn02405; conditional)
  requires: 3-deoxy-manno-octulosonate cytidylyltransferase (EC 2.7.7.38)
CMP-KDO + Lipid IV(A) <=> CMP + H+ + KDO-lipid IV(A) (rxn03182; conditional)
  requires: Lipid IVA 3-deoxy-D-manno-octulosonic acid transferase (EC 2.4.99.12) [often with (EC 2.4.99.13) also]
CMP-KDO + KDO-lipid IV(A) <=> CMP + H+ + kdo2-lipid iva (rxn03439; conditional)
  requires: Lipid IVA 3-deoxy-D-manno-octulosonic acid transferase (EC 2.4.99.12) [often with (EC 2.4.99.13) also]
H2O + UDP-2,3-bis(3-hydroxytetradecanoyl)glucosamine => 2 H+ + UMP + Lipid X (rxn03130; conditional)
  requires: UDP-2,3-diacylglucosamine diphosphatase (EC 3.6.1.54)
UDP-2,3-bis(3-hydroxytetradecanoyl)glucosamine + Lipid X <=> UDP + H+ + Lipid A disaccharide (rxn03159; conditional)
  requires: Lipid-A-disaccharide synthase (EC 2.4.1.182)
ATP + Lipid A disaccharide <=> ADP + H+ + Lipid IV(A) (rxn03181; conditional)
  requires: Tetraacyldisaccharide 4'-kinase (EC 2.7.1.130)
Sedoheptulose7-phosphate <=> D-Glycero-D-manno-heptose7-phosphate (rxn03917; conditional)
ATP + D-Glycero-D-manno-heptose7-phosphate <=> ADP + H+ + D-Glycero-D-manno-heptose1-7-bisphosphate (rxn03918; conditional)
H2O + D-Glycero-D-manno-heptose1-7-bisphosphate => Phosphate + D-Glycero-D-manno-heptose1-phosphate (rxn03919; conditional)
  requires: D-glycero-D-manno-heptose 1,7-bisphosphate phosphatase (EC 3.1.1.-)
ATP + H+ + D-Glycero-D-manno-heptose1-phosphate <=> PPi + ADP-D-glycero-D-manno-heptose (rxn03916; conditional)
ADP-D-glycero-D-manno-heptose <=> ADP-L-glycero-D-manno-heptose (rxn03511; conditional)
  requires: ADP-L-glycero-D-manno-heptose-6-epimerase (EC 5.1.3.20)
UDP-3-O-(beta-hydroxymyristoyl)-D-glucosamine + HMA => UDP-2,3-bis(3-hydroxytetradecanoyl)glucosamine + ACP (rxn06723; conditional)
  requires: UDP-3-O-[3-hydroxymyristoyl] glucosamine N-acyltransferase (EC 2.3.1.191)
UDP-N-acetylglucosamine + H+ + HMA => UDP-3-O-(beta-hydroxymyristoyl)-N-acetylglucosamine + ACP (rxn06729; conditional)
  requires: Acyl-[acyl-carrier-protein]--UDP-N-acetylglucosamine O-acyltransferase (EC 2.3.1.129)
H2O + UDP-3-O-(beta-hydroxymyristoyl)-N-acetylglucosamine <=> Acetate + UDP-3-O-(beta-hydroxymyristoyl)-D-glucosamine (rxn03146; conditional)
  requires: UDP-3-O-[3-hydroxymyristoyl] N-acetylglucosamine deacetylase (EC 3.5.1.108)
Lauroyl-KDO2-lipid IV(A) + Myristoyl-ACP => kdo2-lipid a + ACP (rxn06848; conditional)
  requires: Lipid A biosynthesis (KDO) 2-(lauroyl)-lipid IVA acyltransferase (EC 2.3.1.-)
kdo2-lipid iva + Dodecanoyl-ACP => Lauroyl-KDO2-lipid IV(A) + ACP (rxn06865; conditional)
  requires: Lipid A biosynthesis lauroyl acyltransferase (EC 2.3.1.-)

Name of this pathway: Lipopolysaccharide biosynthesis